chloromethyl methyl ether
Mus musculus, Comparative Toxicogenomics Database, MeSH C073317

Interactions in context:
- chloromethyl methyl ether binds to and results in increased activity of NR1I2 protein (PMID 33049310)
